Pathway figure: Depression and Antidepressants During Pregnancy: Craniofacial Defects Due to Stem/Progenitor Cell Deregulation Mediated by Serotonin
Paper: Depression and Antidepressants During Pregnancy: Craniofacial Defects Due to Stem/Progenitor Cell Deregulation Mediated by Serotonin. Natalia Sánchez, et al. Front Cell Dev Biol. 2021;9:632766. PMC8406697, F4

Caption: Representation of the proposed link between serotonin and craniofacial defects mediated by FoxO1 transcription factor. Our hypothetical model proposes that under low serotonin signaling, FoxO1 enters to the nucleus generating the transcription of osteogenic (Runx2) and cartilage (Sox9) differentiation genes promoting the differentiation of bones and cartilages. On the contrary, under high serotonin signaling, the activation of the serotonin two receptor, through PI3K/AKT signaling pathway, impedes the entrance of FoxO1 to the nucleus, generating an imbalance in the pluripotency genes related to craniofacial defects. Craniofacial defects observed are included. References: 1; 2; 3; 4; 5; 6; 7; 8.
